capsidiol biosynthetic gene cluster from Nicotiana tabacum (MIBiG BGC0001997)

Organism: Nicotiana tabacum (NCBI taxon 4097)
Biosynthetic class: terpene
Locus: NCAA01001461.1, positions 469296-543944
Annotation: completeness unknown, quality questionable.

Compounds
- capsidiol: C15H24O2, 236.1776 Da; SMILES C[C@@H]1[C@@H](C[C@H](C2=CC[C@H](C[C@]12C)C(=C)C)O)O; database ids pubchem:161937

Genes, in cluster order
- g105.t1 (193 aa, - strand)
- g106.t1 (1280 aa, - strand)
- g107.t1 (184 aa, + strand)
- g108.t1 (189 aa, + strand)
- g109.t1 (78 aa, + strand)
- g110.t1 (121 aa, - strand)
- g111.t1 (138 aa, + strand)
- g112.t1 (78 aa, + strand)
- g113.t1 (191 aa, + strand)
- g114.t1 (288 aa, - strand). predicted role: biosynthetic; domains Terpene_synth, Terpene_synth_C
- g115.t1 (143 aa, + strand). predicted role: biosynthetic, additional; domains p450
- g116.t1 (818 aa, + strand)
- g117.t1 (638 aa, + strand). predicted role: biosynthetic, additional; domains p450
- g118.t1 (90 aa, + strand)

References: doi:10.1007/s00425-019-03255-7